Organism: Botrytis cinerea (strain B05.10) (Noble rot fungus) (Botryotinia fuckeliana)

Sub-pathway: L-ornithine and N-acetyl-L-glutamate from L-glutamate and N(2)-acetyl-L-ornithine (cyclic)
Step 1 of 1: Arginine biosynthesis bifunctional protein ArgJ 1, mitochondrial, gene BC1G_06543, UniProt A6S146, EC 2.3.1.35, 2.3.1.1
  N(2)-acetyl-L-ornithine + L-glutamate = N-acetyl-L-glutamate + L-ornithine [RHEA:15349]
  L-glutamate + acetyl-CoA = N-acetyl-L-glutamate + CoA + H(+) [RHEA:24292]
  Location: Mitochondrion matrix
  Function: Catalyzes two activities which are involved in the cyclic version of arginine biosynthesis: the synthesis of acetylglutamate from glutamate and acetyl-CoA, and of ornithine by transacetylation between acetylornithine and glutamate.
  Evidence for the pathway: by sequence model
Step 1 of 1: Arginine biosynthesis bifunctional protein ArgJ 2, mitochondrial, gene BC1G_09566, UniProt A6S9T6, EC 2.3.1.35, 2.3.1.1
  N(2)-acetyl-L-ornithine + L-glutamate = N-acetyl-L-glutamate + L-ornithine [RHEA:15349]
  L-glutamate + acetyl-CoA = N-acetyl-L-glutamate + CoA + H(+) [RHEA:24292]
  Location: Mitochondrion matrix
  Evidence for the pathway: by sequence model

Sub-pathway: N(2)-acetyl-L-ornithine from L-glutamate
Step 1 of 4: Arginine biosynthesis bifunctional protein ArgJ 1, mitochondrial, gene BC1G_06543, UniProt A6S146, EC 2.3.1.35, 2.3.1.1
  N(2)-acetyl-L-ornithine + L-glutamate = N-acetyl-L-glutamate + L-ornithine [RHEA:15349]
  L-glutamate + acetyl-CoA = N-acetyl-L-glutamate + CoA + H(+) [RHEA:24292]
  Location: Mitochondrion matrix
  Evidence for the pathway: by sequence model
Step 1 of 4: Arginine biosynthesis bifunctional protein ArgJ 2, mitochondrial, gene BC1G_09566, UniProt A6S9T6, EC 2.3.1.35, 2.3.1.1
  N(2)-acetyl-L-ornithine + L-glutamate = N-acetyl-L-glutamate + L-ornithine [RHEA:15349]
  L-glutamate + acetyl-CoA = N-acetyl-L-glutamate + CoA + H(+) [RHEA:24292]
  Location: Mitochondrion matrix
  Function: Catalyzes two activities which are involved in the cyclic version of arginine biosynthesis: the synthesis of acetylglutamate from glutamate and acetyl-CoA, and of ornithine by transacetylation between acetylornithine and glutamate.
  Evidence for the pathway: by sequence model
Step 1 of 4: Amino-acid acetyltransferase, mitochondrial, gene arg2, UniProt A6SG85, EC 2.3.1.1
  L-glutamate + acetyl-CoA = N-acetyl-L-glutamate + CoA + H(+) [RHEA:24292]
  Location: Mitochondrion
  Function: N-acetylglutamate synthase involved in arginine biosynthesis.

Pathway: L-arginine biosynthesis (amino-acid biosynthesis) in Botrytis cinerea (strain B05.10) (Noble rot fungus) (Botryotinia fuckeliana).
